Organism: Pseudomonas savastanoi pv. phaseolicola (strain 1448A / Race 6) (Pseudomonas syringae pv. phaseolicola (strain 1448A / Race 6))

Sub-pathway: (S)-dihydroorotate from bicarbonate
Step 2 of 3: Aspartate carbamoyltransferase catalytic subunit, gene pyrB (PSPPH_0473), UniProt Q48P93, EC 2.1.3.2
  carbamoyl phosphate + L-aspartate = N-carbamoyl-L-aspartate + phosphate + H(+) [RHEA:20013]
  Evidence for the pathway: by sequence model
Step 3 of 3: Dihydroorotase, gene pyrC (PSPPH_3888), UniProt Q48F12, EC 3.5.2.3
  (S)-dihydroorotate + H2O = N-carbamoyl-L-aspartate + H(+) [RHEA:24296]
  Cofactors: Zn(2+)
  Function: Catalyzes the reversible cyclization of carbamoyl aspartate to dihydroorotate.
  Evidence for the pathway: by sequence model

Sub-pathway: orotate from (S)-dihydroorotate (quinone route)
Step 1 of 1: Dihydroorotate dehydrogenase (quinone), gene pyrD (PSPPH_2077), UniProt Q48JY0, EC 1.3.5.2
  (S)-dihydroorotate + a quinone = orotate + a quinol [RHEA:30187]
  Cofactors: FMN
  Location: Cell membrane; Peripheral membrane protein
  Evidence for the pathway: by sequence model

Sub-pathway: UMP from orotate
Step 1 of 2: Orotate phosphoribosyltransferase, gene pyrE (PSPPH_0204), UniProt Q48Q10, EC 2.4.2.10
  orotidine 5'-phosphate + diphosphate = orotate + 5-phospho-alpha-D-ribose 1-diphosphate [RHEA:10380]
  Cofactors: Mg(2+)
  Evidence for the pathway: by sequence model
Step 2 of 2: Orotidine 5'-phosphate decarboxylase, gene pyrF (PSPPH_1796), UniProt Q48KP5, EC 4.1.1.23
  orotidine 5'-phosphate + H(+) = UMP + CO2 [RHEA:11596]
  Function: Catalyzes the decarboxylation of orotidine 5'-monophosphate (OMP) to uridine 5'-monophosphate (UMP).
  Evidence for the pathway: by sequence model

Pathway: UMP biosynthesis via de novo pathway (pyrimidine metabolism) in Pseudomonas savastanoi pv. phaseolicola (strain 1448A / Race 6) (Pseudomonas syringae pv. phaseolicola (strain 1448A / Race 6)).
